Sensor histidine kinase LiaS (gene LIAS, UniProt O32198, HMDBP12612)

Organism: Bacillus subtilis subsp. subtilis str. 168
EC: 2.7.13.3
Specific function: Member of the two-component regulatory system LiaS/LiaR probably involved in response to a subset of cell wall-active antibiotics that interfere with the lipid II cycle in the cytoplasmic membrane (bacitracin, nisin, ramoplanin and vancomycin). Seems also involved in response to cationic antimicrobial peptides and secretion stress. Activates probably LiaR by phosphorylation.
Domains: HATPase_c (PF02518), HAMP (PF00672), HisKA_3 (PF07730)

Associated metabolites:
Ramoplanin

Pathways:
Two-component system (map02020)

Gene Ontology:
Cellular component: integral to membrane; plasma membrane
Molecular function: ATP binding; protein dimerization activity; phosphorelay sensor kinase activity

References:
PMID 9639930, PMID 9384377, PMID 11717295, PMID 14651641, PMID 15273097, PMID 15856219, PMID 15870467